Candidate Homo sapiens genes, from OCR of the figure and alias matching: GPI, ACSS2, AARS1, GAPDH, GLO1, KAT8

Caption: The mechanisms of lactylation modification. Lactylation arises through both enzymatic and non-enzymatic mechanisms. The enzymatic pathway utilizes lactyl-CoA as a substrate and is catalyzed by transferases such as P300, AARS1, and AARS2, occurring across multiple cellular compartments including the nucleus, cytoplasm, and mitochondrial matrix. In contrast, the non-enzymatic process employs LGSH as the lactyl donor and predominantly takes place in the cytoplasm. These modifications are tightly linked to glycolytic and metabolic fluxes involving key enzymes such as HK (hexokinase), GPI (glucose-6-phosphate isomerase), PFK-1 (phosphofructokinase-1), TPI (triose phosphate isomerase), GAPDH (glyceraldehyde-3-phosphate dehydrogenase), PGK (phosphoglycerate kinase), PGM (phosphoglycerate mutase), PK (pyruvate kinase), LDH (lactate dehydrogenase), and ACSS2 (acetyl-CoA synthetase 2). Associated metabolic mediators include GLO1 (glyoxalase 1), ATP, GSH, and MGO (methylglyoxal), as well as additional acyltransferases such as CBP and KAT8 that may participate in lysine lactylation under specific metabolic contexts
Paper: Lactylation in cancer: molecular mechanisms and advances in clinical study. Jiale Li, et al. Mol Cancer. 2026;25(NA). PMC12951931, F3
Pathway figure: Mechanisms of lactylation modification
